Pathway figure: Hedgehog Morphogens Act as Growth Factors Critical to Pre- and Postnatal Cardiac Development and Maturation: How Primary Cilia Mediate Their Signal Transduction
Paper: Hedgehog Morphogens Act as Growth Factors Critical to Pre- and Postnatal Cardiac Development and Maturation: How Primary Cilia Mediate Their Signal Transduction. Lindsey A. Fitzsimons, et al. Cells. 2022 Jun;11(12):1879. PMC9221318, F4
Automatic matches of the figure's words to Homo sapiens gene names (unchecked): SMO, GLI2, GLI1, GLI3, PTCH1, RHOA, SRC, RAC1, MTOR

Caption: The primary cilium and its interaction with Hedgehog (Hh) signal transduction is critical to many aspects of the developing mammal and maintenance of postnatal mammalian tissue. (A) Embryonic primary cilia extend approximately 1–3 μm into the extracellular environment and function as a highly specialized sensory organelle that interpret changes in the surrounding environment in nearly all mammalian cell types. (B–D) The Hh signaling pathway is the pathway that is most closely associated with and dependent upon an intact primary cilium in mammals. (B) Canonical Hh signaling involves the secretion of Hh ligand from a Hh-secreting cell (upper right panel), which is bound by Patched-1 (PTCH1), a 12-pass transmembrane receptor. Binding of the Hh ligand to PTCH1 initiates a conformational change that leads to translocation of the Hh–Ptch1 complex just outside of the ciliary axoneme while also permitting its 7-pass transmembrane co-receptor, Smoothened (SMO), to translocate within the ciliary axoneme. Permissive relocation of SMO into the primary cilium concurrently allows GLI activators to enter into the nucleus for transcriptional activation and/or further upregulation of Hh signaling. (C,D) Noncanonical Hh signaling also utilizes Hh ligand secreted from a Hh-secreting cell (upper right panel). Noncanonical pathways for Hh signaling are best-characterized by their functions independent from either a traditional Hh receptor (C, Type II Noncanonical), Hh functioning independently from one (or all) of the GLI transcription factors (C), or a Smoothened-independent, non-traditional route of activating GLI targets (D, Type I Noncanonical). (C) One example of noncanonical Hh signal transduction can occur in the presence of Hh ligand, where activation of the pathway is achieved via SMO, and the subsequent initiation of RhoA/Rac1-mediated mechanisms of proliferation, cell adhesion, and/or migration. (D) Another example of noncanonical Hh is brought about in the presence of Hh ligand, where binding to PTCH1 activates a SMO-independent, G-protein coupled receptor-like activation of PI3K (via Gαi), and the subsequent initiation of GLI1 transcriptional activation. Figure created with Biorender.com (accessed on 29 May 2022).
